UCHL3
Type: protein
Organism: Homo sapiens
Identifier: P15374
Protein name: Ubiquitin carboxyl-terminal hydrolase isozyme L3

Curated causal relations that act on it:
ATM (Serine-protein kinase ATM) up-regulates the activity of UCHL3 by phosphorylation at Ser75 (EEEEKIKsQGQDVTS).
  Evidence (PMID 27941124): The deubiquitinase UCHL3 is phosphorylated and activated by ATM. UCHL3, in turn, deubiquitinates RAD51 and promotes the binding between RAD51 and BRCA2.  Mutation of S75 (S75A) abolished the pSQ/TQ signal, suggesting that S75 is a major ATM phosphorylation site following DNA damage
  Evidence (PMID 27941124; Homo sapiens): Mechanistically, in response to DNA damage, the deubiquitinase UCHL3 is phosphorylated and activated by ATM.